MetaCyc pathway: glucose and glucose-1-phosphate degradation

12 reactions in ModelSEED biochemistry, ordered through shared intermediates.

1. rxn00221 | D-Glucose-1-phosphate phosphohydrolase | H2O + Glucose-1-phosphate => Phosphate + D-Glucose | EC 3.1.3.10; dG'0 -4.7 +/- 1.5 kcal/mol (dGPredictor)
2. rxn00216 | ATP:D-glucose 6-phosphotransferase | ATP + D-Glucose <=> ADP + H+ + D-glucose-6-phosphate | EC 2.7.1.1, 2.7.1.2; dG'0 -3.3 +/- 0.3 kcal/mol (openTECR)
3. rxn00704 | alpha-D-Glucose 1-phosphate 1,6-phosphomutase | Glucose-1-phosphate <=> D-glucose-6-phosphate | EC 5.4.2.2, 5.4.2.5; dG'0 -1.7 +/- 0.6 kcal/mol (openTECR)
4. rxn01169 | ATP:beta-D-glucose 6-phosphotransferase | ATP + beta-D-Glucose <=> ADP + H+ + beta-D-Glucose 6-phosphate | EC 2.7.1.1, 2.7.1.2; dG'0 -3.3 +/- 0.3 kcal/mol (openTECR)
5. rxn19778 | membrane-bound glucose dehydrogenase | beta-D-Glucose + Ubiquinones <=> Gluconolactone + Ubiquinols | EC 1.1.5.2
6. rxn01107 | D-Glucono-1,5-lactone lactonohydrolase | H2O + Gluconolactone => H+ + GLCN | EC 3.1.1.17; dG'0 -8.0 +/- 1.7 kcal/mol (dGPredictor)
7. rxn19811 | alpha-D-glucose-1-phosphate phosphohydrolase | H2O + Glucose-1-phosphate <=> Phosphate + D-Glucose | EC 3.1.3.10; dG'0 -1.7 +/- 0.4 kcal/mol (eQuilibrator)
8. rxn20583 | phosphoglucose mutase | Glucose-1-phosphate <=> alpha-D-Glucose 6-phosphate | EC 5.4.2.2; dG'0 -1.7 +/- 0.6 kcal/mol (openTECR)
9. rxn36726 | membrane-bound glucose dehydrogenase | beta-D-Glucose + Ubiquinone-8 => Gluconolactone + Ubiquinol-8 | EC 1.1.5.2
10. rxn36727 | membrane-bound glucose dehydrogenase | beta-D-Glucose + Ubiquinone-9 => Gluconolactone + ubiquinol(9) | EC 1.1.5.2
11. rxn36728 | membrane-bound glucose dehydrogenase | beta-D-Glucose + Ubidecarenone => Gluconolactone + ubiquinol(10) | EC 1.1.5.2
12. rxn47695 | unnamed reaction | D-Glucose [outside] + Ubiquinones [inside] <=> Gluconolactone [outside] + Ubiquinols [inside] | EC 1.1.5.2

Classes: Sugar Degradation; Carbohydrate Degradation; Degradation/Utilization/Assimilation